EC 3.1.1.17, gluconolactonase (SABIO-RK enzyme)
Other names: D-glucono-1,5-lactone lactonohydrolase; lactonase; aldonolactonase; glucono-delta-lactonase; gulonolactonase
Class: Hydrolases > Acting on ester bonds > Carboxylic ester hydrolases

Reactions measured:
- H2O + D-Glucono-1,5-lactone <-> D-Gluconate
- H2O + L-Arabinose <-> L-Arabinonate
- H2O + L-Gulono-1,4-lactone <-> L-Gulonate
- H2O + 6-Hexanolide <-> 6-Hydroxyhexanoate
- H2O + L-Dehydroascorbate <-> 2,3-Dioxo-L-gulonate
- H2O + D-Gulonolactone <-> D-Gulonate
- H2O + D-Galactono-1,5-lactone <-> D-Galactonate
- H2O + L-Galactonolactone <-> L-Galactonate
- H2O + D-Gulono-1,4-lactone <-> Unknown
- H2O + L-Gulono-1,4-lactone <-> Unknown
- H2O + L-Galactono-1,4-lactone <-> L-Galactonate